Left side:
- N-octadecanoyl-(4R)-hydroxysphinganine [N-octadecanoyl-4-hydroxysphinganine]: CHEBI:67035; formula C36H73NO4, charge 0; SMILES CCCCCCCCCCCCCCCCCC(=O)N[C@@H](CO)[C@H](O)[C@H](O)CCCCCCCCCCCCCC
- H2O [water]: CHEBI:15377; formula H2O, charge 0; SMILES O
Right side:
- (4R)-hydroxysphinganine [phytosphingosine(1+)]: CHEBI:64124; formula C18H40NO3, charge 1; SMILES CCCCCCCCCCCCCC[C@@H](O)[C@@H](O)[C@@H]([NH3+])CO
- octadecanoate: CHEBI:25629; formula C18H35O2, charge -1; SMILES CCCCCCCCCCCCCCCCCC(=O)[O-]
Reaction SMILES (left to right): CCCCCCCCCCCCCCCCCC(=O)N[C@@H](CO)[C@H](O)[C@H](O)CCCCCCCCCCCCCC.[H]O[H]>>CCCCCCCCCCCCCC[C@@H](O)[C@@H](O)[C@@H]([NH3+])CO.CCCCCCCCCCCCCCCCCC(=O)[O-]
Status: approved, chemically balanced.

Literature: PMID:10652340

These participants make up RHEA:45012: N-octadecanoyl-(4R)-hydroxysphinganine + H2O = (4R)-hydroxysphinganine + octadecanoate
Specific form of: an N-acyl-(4R)-4-hydroxysphinganine + H2O = (4R)-hydroxysphinganine + a fatty acid (RHEA:33555)
